A KEGG ortholog group

Reactions catalysed
Cyclobis-1,6-alpha-nigerosyl + 2 H2O <=> 2 Isomaltose (R11788)
Cyclobis-1,6-alpha-nigerosyl + H2O <=> alpha-Isomaltosyl-1,3-isomaltose (R11789)
alpha-Isomaltosyl-1,3-isomaltose + H2O <=> 2 Isomaltose (R11790)

Functional classification
KEGG Orthology (KO) > Not Included in Pathway or Brite > Unclassified: metabolism > Enzymes with EC numbers
Enzymes > 3. Hydrolases > 3.2  Glycosylases > 3.2.1  Glycosidases, i.e. enzymes that hydrolyse O- and S-glycosyl compounds > 3.2.1.204  this ortholog

Name of this ortholog: 1,3-alpha-isomaltosidase
KEGG ortholog K22307
EC: 3.2.1.204

Cross-references
COG: COG1501
CAZy: GH31

References
Kim YK et al. Purification and characterization of an intracellular cycloalternan-degrading enzyme from Bacillus sp. NRRL B-21195. Carbohydr Res 339:1179-84 (2004) doi:10.1016/j.carres.2004.02.008
Tagami T et al. Two Novel Glycoside Hydrolases Responsible for the Catabolism of Cyclobis-(1-->6)-alpha-nigerosyl. J Biol Chem 291:16438-47 (2016) doi:10.1074/jbc.M116.727305
